g-protein signaling through tubby proteins

Organism: Homo sapiens
Source: BioCarta (as imported by the Pathway Interaction Database) tubbypathway

Steps (the source gives no order; links and order are inferred where one step's product is used by another):

Reaction 1: Complex assembly
Ligand [extracellular region] + GPCR/G-alpha-q/G-beta/G-gamma/TUBBY => ligand/GPCR + G-alpha-q/PLC-beta/TUBBY
Where:
  Ligand = any of MIP-1beta (CCL4), NT (neurotransmitter), ET-1 (EDN1), gp120 (155971), CPI-17 activating receptor ligand, Epinephrine, Angiotensin II (AGT), fMLP, thrombofort (F2), SDF-1 (CXCL12), EOTAXIN (CCL11), Forskolin, befar (tn), Beta-adrenergic agonists
  GPCR/G-alpha-q/G-beta/G-gamma/TUBBY = complex of G-alpha-q (GNAQ), G-gamma (GNGT1), GPCR, G-beta (GNB1), TUBBY
  ligand/GPCR = complex of Ligand, GPCR
  G-alpha-q/PLC-beta/TUBBY = complex of G-alpha-q (GNAQ), 1-phosphatidylinositol-4-5-bisphosphate phosphodiesterase, TUBBY
Leads to: step 2

Reaction 2
PIP2 => IP3 + TUBBY [cytoplasm]
Catalyst: G-alpha-q/PLC-beta/TUBBY
Leads to: step 3

Reaction 3: Transport
TUBBY [cytoplasm] => TUBBY [nucleus]
Leads to: step 4

Reaction 4: Gene expression
Activators (+): TUBBY [nucleus]

Participating genes (11): 155971, AGT, CCL11, CCL4, CXCL12, EDN1, F2, GNAQ, GNB1, GNGT1, TUB